MNXR154354: Acyl-CoA dehydrogenase (8:1(5Z))

Reaction: (2E,5Z)-octadienoyl-CoA + FADH2 = (5Z)-octenoyl-CoA + FAD
Not balanced or not checked.
Compounds:
- (2E,5Z)-octadienoyl-CoA (MNXM1093461; biggM:oc25coa)
- FADH2 (MNXM1105762; chebi:58307), C27H33N9O15P2, charge -2, SMILES CC1=CC2=C(C=C1C)N(C[C@H](O)[C@H](O)[C@H](O)COP(=O)([O-])OP(=O)([O-])OC[C@H]1O[C@@H](N3C=NC4=C3N=CN=C4N)[C@H](O)[C@@H]1O)C1=C(N2)C(=O)NC(=O)N1
- (5Z)-octenoyl-CoA (MNXM1093467; biggM:oc5coa)
- FAD (MNXM1364149; chebi:57692), C27H33N9O15P2, charge 0, SMILES CC1=CC2=C(C=C1C)N(C[C@H](O)[C@H](O)[C@H](O)COP(=O)(O)OP(=O)(O)OC[C@H]1O[C@@H](N3C=NC4=C3N=CN=C4N)[C@H](O)[C@@H]1O)C1=NC(=O)NC(=O)C1=N2

The same reaction in each source database:
- BiGG ACOADH81_5Z_m (Acyl-CoA dehydrogenase (8:1(5Z))): Flavin adenine dinucleotide reduced + (2E,5Z)-octadienoyl-CoA = Flavin adenine dinucleotide oxidized + (5Z)-octenoyl-CoA
